Curated chemical-gene interactions, Comparative Toxicogenomics Database
Organism: Homo sapiens

The compound results in increased phosphorylation of protein:
- MAPK1, MAPK3 (PMID 25272052)

The compound results in increased secretion of protein:
- IL1B (PMID 29642561)

The compound results in increased activity of protein:
- P2RX7 (PMID 10860929)

Interactions in context:
- CHRNA9 protein promotes the reaction [NAD inhibits the reaction [the compound results in increased secretion of IL1B protein]] (PMID 29642561)
- the compound promotes the reaction [Toluene 2,4-Diisocyanate results in increased expression of ENPP2 protein] (PMID 26072274)
- 2-chloro-N6-methyl-(N)-methanocarba-2'-deoxyadenosine-3',5'-bisphosphate inhibits the reaction [NAD inhibits the reaction [the compound results in increased secretion of IL1B protein]] (PMID 29642561)
- [the compound results in increased activity of P2RX7 protein] which results in increased secretion of IL1B protein (PMID 21320518)
- 6-(bromomethylene)tetrahydro-3-(1-naphthaleneyl)-2H-pyran-2-one inhibits the reaction [NAD inhibits the reaction [the compound results in increased secretion of IL1B protein]] (PMID 29642561)
- arachidonyltrifluoromethane inhibits the reaction [NAD inhibits the reaction [the compound results in increased secretion of IL1B protein]] (PMID 29642561)
- Bungarotoxins inhibits the reaction [NAD inhibits the reaction [the compound results in increased secretion of IL1B protein]] (PMID 29642561)
- conotoxin alpha-RgIA, Conus regius analog inhibits the reaction [NAD inhibits the reaction [the compound results in increased secretion of IL1B protein]] (PMID 29642561)
- conotoxin alpha-RgIA, Conus regius analog inhibits the reaction [[NAD results in increased secretion of Biological Factors] inhibits the reaction [the compound results in increased secretion of IL1B protein]] (PMID 29642561)
- Mecamylamine inhibits the reaction [NAD inhibits the reaction [the compound results in increased secretion of IL1B protein]] (PMID 29642561)
- NAD inhibits the reaction [the compound results in increased secretion of IL1B protein] (PMID 29642561)
- [NAD results in increased secretion of Biological Factors] inhibits the reaction [the compound results in increased secretion of IL1B protein] (PMID 29642561)
- Nicotine inhibits the reaction [the compound results in increased secretion of IL1B protein] (PMID 29642561)
- P2RY11 protein promotes the reaction [NAD inhibits the reaction [the compound results in increased secretion of IL1B protein]] (PMID 29642561)
- P2RY1 protein promotes the reaction [NAD inhibits the reaction [the compound results in increased secretion of IL1B protein]] (PMID 29642561)
- PLA2G6 protein promotes the reaction [NAD inhibits the reaction [the compound results in increased secretion of IL1B protein]] (PMID 29642561)
- protoberberine analog inhibits the reaction [[the compound results in increased activity of P2RX7 protein] which results in increased secretion of IL1B protein] (PMID 21320518)
- Strychnine inhibits the reaction [NAD inhibits the reaction [the compound results in increased secretion of IL1B protein]] (PMID 29642561)
- [the compound results in increased activity of P2RX7 protein] which results in increased secretion of IL2 protein (PMID 21320518)
- KN 62 inhibits the reaction [[the compound results in increased activity of P2RX7 protein] which results in increased secretion of IL2 protein] (PMID 21320518)
- protoberberine analog inhibits the reaction [[the compound results in increased activity of P2RX7 protein] which results in increased secretion of IL2 protein] (PMID 21320518)
- 1,2-bis(2-aminophenoxy)ethane N,N,N',N'-tetraacetic acid acetoxymethyl ester inhibits the reaction [the compound results in increased phosphorylation of MAPK1 protein] (PMID 25272052)
- 2',3'-dialdehyde ATP inhibits the reaction [the compound results in increased phosphorylation of MAPK1 protein] (PMID 25272052)
- [the compound results in increased activity of P2RX7 protein] which results in increased phosphorylation of MAPK1 protein (PMID 21320518)
- KN 62 inhibits the reaction [[the compound results in increased activity of P2RX7 protein] which results in increased phosphorylation of MAPK1 protein] (PMID 21320518)
- protoberberine analog inhibits the reaction [[the compound results in increased activity of P2RX7 protein] which results in increased phosphorylation of MAPK1 protein] (PMID 21320518)
- 1,2-bis(2-aminophenoxy)ethane N,N,N',N'-tetraacetic acid acetoxymethyl ester inhibits the reaction [the compound results in increased phosphorylation of MAPK3 protein] (PMID 25272052)
- 2',3'-dialdehyde ATP inhibits the reaction [the compound results in increased phosphorylation of MAPK3 protein] (PMID 25272052)
- [the compound results in increased activity of P2RX7 protein] which results in increased phosphorylation of MAPK3 protein (PMID 21320518)
- KN 62 inhibits the reaction [[the compound results in increased activity of P2RX7 protein] which results in increased phosphorylation of MAPK3 protein] (PMID 21320518)
- protoberberine analog inhibits the reaction [[the compound results in increased activity of P2RX7 protein] which results in increased phosphorylation of MAPK3 protein] (PMID 21320518)
- [the compound results in increased activity of P2RX7 protein] which results in increased import of Calcium (PMID 21320518)
- Berberine affects the reaction [the compound results in increased activity of P2RX7 protein] (PMID 21320518)
- coomassie Brilliant Blue inhibits the reaction [the compound results in increased activity of P2RX7 protein] (PMID 10860929)
- KN 62 inhibits the reaction [the compound results in increased activity of P2RX7 protein] (PMID 21320518)
- KN 62 inhibits the reaction [[the compound results in increased activity of P2RX7 protein] which results in increased import of Calcium] (PMID 21320518)
- protoberberine analog inhibits the reaction [the compound results in increased activity of P2RX7 protein] (PMID 21320518)
- protoberberine analog inhibits the reaction [[the compound results in increased activity of P2RX7 protein] which results in increased import of Calcium] (PMID 21320518)
- ZINC09315614 inhibits the reaction [the compound results in increased activity of P2RX7 protein] (PMID 27481062)

Effects on cell and tissue processes:
- [the compound results in increased activity of P2RX7 protein] which results in increased ATP-gated ion channel activity, in HEK293 Cells (PMID 27481062)
- ZINC58368839 inhibits the reaction [[the compound results in increased activity of P2RX7 protein] which results in increased ATP-gated ion channel activity], in HEK293 Cells (PMID 27481062)
- ZINC67825876 inhibits the reaction [[the compound results in increased activity of P2RX7 protein] which results in increased ATP-gated ion channel activity], in HEK293 Cells (PMID 27481062)
- [the compound results in increased activity of P2RX7 protein] which affects calcium ion homeostasis, in HEK293 Cells (PMID 27481062)
- AZ 11645373 inhibits the reaction [[the compound results in increased activity of P2RX7 protein] which affects calcium ion homeostasis], in HEK293 Cells (PMID 27481062)
- coomassie Brilliant Blue inhibits the reaction [[the compound results in increased activity of P2RX7 protein] which affects calcium ion homeostasis], in HEK293 Cells (PMID 27481062)
- ZINC09315614 inhibits the reaction [[the compound results in increased activity of P2RX7 protein] which affects calcium ion homeostasis], in HEK293 Cells (PMID 27481062)
- ZINC58368839 inhibits the reaction [[the compound results in increased activity of P2RX7 protein] which affects calcium ion homeostasis], in HEK293 Cells (PMID 27481062)
- ZINC67825876 inhibits the reaction [[the compound results in increased activity of P2RX7 protein] which affects calcium ion homeostasis], in HEK293 Cells (PMID 27481062)
- the compound affects cellular calcium ion homeostasis, in Mesencephalon, Neural Stem Cells, Cell Line, Intracellular Space (PMID 33269408)
- [Lipopolysaccharides results in increased susceptibility to the compound] which affects export from cell, in U937 Cells (PMID 29378952)
- [[Lipopolysaccharides results in increased susceptibility to the compound] which affects export from cell] which results in increased export of Potassium, in U937 Cells (PMID 29378952)
- the compound results in increased pore-forming activity, in HEK293 Cells (PMID 27481062)
- [the compound results in increased pore-forming activity] which results in increased uptake of YO-PRO 1, in HEK293 Cells (PMID 27481062)
- ZINC09315614 inhibits the reaction [[the compound results in increased pore-forming activity] which results in increased uptake of YO-PRO 1], in HEK293 Cells (PMID 27481062)
- ZINC58368839 inhibits the reaction [[the compound results in increased pore-forming activity] which results in increased uptake of YO-PRO 1], in HEK293 Cells (PMID 27481062)
- ZINC67825876 inhibits the reaction [[the compound results in increased pore-forming activity] which results in increased uptake of YO-PRO 1], in HEK293 Cells (PMID 27481062)
- 2',3'-dialdehyde ATP inhibits the reaction [the compound results in increased positive regulation of apoptotic process], in Neurons, Cells, Cultured (PMID 25272052)
- 2',3'-dialdehyde ATP inhibits the reaction [the compound results in increased positive regulation of apoptotic process], in Astrocytes, Cells, Cultured (PMID 25272052)
- the compound results in increased positive regulation of apoptotic process, in Neurons, Cells, Cultured (PMID 25272052)
- the compound results in increased positive regulation of apoptotic process, in Astrocytes, Cells, Cultured (PMID 25272052)
- the compound results in increased positive regulation of monoatomic ion transmembrane transport, in U937 Cells (PMID 29642561)
- the compound results in increased protein-containing complex assembly, in Leukocytes, Mononuclear (PMID 29642561)
- [the compound results in increased protein-containing complex assembly] which affects the localization of PYCARD protein, in Leukocytes, Mononuclear (PMID 29642561)
- NAD inhibits the reaction [the compound results in increased protein-containing complex assembly], in Leukocytes, Mononuclear (PMID 29642561)
- NAD inhibits the reaction [[the compound results in increased protein-containing complex assembly] which affects the localization of PYCARD protein], in Leukocytes, Mononuclear (PMID 29642561)
- the compound results in increased vasoconstriction, in Saphenous Vein (PMID 25704409)
- brilliant blue inhibits the reaction [the compound results in increased vasoconstriction], in Saphenous Vein (PMID 25704409)

Compound: 3'-O-(4-benzoyl)benzoyladenosine 5'-triphosphate (MeSH C033901)
